Pathway figure: Neutrophils in pancreatic cancer: Potential therapeutic targets
Paper: Neutrophils in pancreatic cancer: Potential therapeutic targets. Wenkai Jiang, et al. Front Oncol. 2022;12:1025805. PMC9618950, F2
Automatic matches of the figure's words to Mus musculus gene names (unchecked): Pscs, Cdh1, Ecs, Caf

Caption: Impact of neutrophils on the progression and metastasis of pancreatic cancer. Obesity-induced inflammation and TAN infiltration activate PSCs, leading to connective tissue proliferation in the TME and promoting tumor growth. Conversely, PSCs can also recruit TANs. Neutrophils produce HMGB1 in pancreatic cancer, which induces the epithelial-mesenchymal transformation of pancreatic cancer. Moreover, neutrophils can also secrete elastase to degrade E-cadherin on pancreatic cancer cells, resulting in the enhanced migration and invasion of pancreatic cancer cells. In a mouse metastatic tumor model, NRF2 activity in P2RX1 negative neutrophils is elevated, leading to metabolic reprogramming during polarization. As a result, CD8+ T cells are inhibited, and tumor immune escape is mediated. NETs are upregulated in pancreatic cancer through a RAGE dependent and autophagy mediated pathway. NETs enhance the migration of hepatic stellate cells, activate cancer-associated fibroblasts, and promote hepatic metastasis of pancreatic cancer. Neutrophils are also involved in pancreatic cancer vascular endothelial cell integrity damage and promote metastasis of pancreatic cancer cells. CAF, cancer-associated fibroblasts; EMT, epithelial-mesenchymal transformation; PDAC, pancreatic ductal adenocarcinoma; PD-L1, programmed cell death-ligand 1; PSC, pancreatic stellate cell; IL, interleukin; EC, endothelial cell; NET, neutrophil extracellular trap.
